Text mining of the figure suggests these Homo sapiens genes: MAP2K1, RAF1, ARAF, MAPK1, MAP2K2, NRAS, BRAF, KRAS, MAPK3, HRAS

Caption: The RAS–RAF–MEK–ERK pathway and the potential sites of action of RAF inhibitors and MEK inhibitors discussed in the text.
Paper: Targeting the MEK signaling pathway in non-small cell lung cancer (NSCLC) patients with RAS aberrations. Omar Abdel-Rahman. Ther Adv Respir Dis. 2016 Jun;10(3):265-274. PMC5933606, Figure 1
Pathway figure: RAS–RAF–MEK–ERK pathway and the potential sites of action of RAF inhibitors and MEK inhibitors discussed in the text
